EC 3.1.3.75: phosphoethanolamine/phosphocholine phosphatase (BRENDA) (part 2 of 2)
Specific activity in Homo sapiens: 0.0176 µmol/min/mg (pH 7.2, 37°C, hydrolysis of pyridoxal 5-phosphate) [Roberts 2004]; 0.0396 µmol/min/mg (pH 7.2, 37°C, hydrolysis of beta-glycerol phosphate) [Roberts 2004]; 0.0645 µmol/min/mg (pH 7.2, 37°C, hydrolysis of p-nitrophenyl phosphate) [Roberts 2004]; 0.0748 µmol/min/mg (pH 7.2, 37°C, hydrolysis of ribose 5-phosphate) [Roberts 2004]; 2.98 µmol/min/mg (pH 7.2, 37°C, hydrolysis of phosphocholine) [Roberts 2004]; 4.6 µmol/min/mg (pH 7.2, 37°C, hydrolysis of phosphoethanolamine) [Roberts 2004]; 0.092 µmol/min/mg (purified recombinant mutant D43N enzyme fragment M19-C267, substrate O-phosphoethanolamine) [Roberts 2005]; 0.28 µmol/min/mg (purified recombinant mutant D123N enzyme fragment M19-C267, substrate O-phosphoethanolamine) [Roberts 2005]; 4.96 µmol/min/mg (purified recombinant wild-type enzyme fragment M19-C267, substrate O-phosphoethanolamine) [Roberts 2005]
Localisation in Homo sapiens: cytoplasm [Stewart 2003]; soluble [Stewart 2003]
Source tissue in Homo sapiens: SAOS-2 cell (osteoblast-like cells) [Roberts 2004]; no PHOSPHO1 gene expression in non-mineralizing MG-63 osteoblast-like cells [Houston 2004]; SAOS-2 cell (mineralizing osteoblast-like cells, PHOSPHO1 gene expression profile) [Houston 2004]; B-cell (expression of PHOSPHO1) [Stewart 2003]; brain (expression of PHOSPHO1) [Stewart 2003]; cervix (expression of PHOSPHO1) [Stewart 2003]; colon (expression of PHOSPHO1) [Stewart 2003]; liver (fetal, expression of PHOSPHO1) [Stewart 2003]; ovary (expression of PHOSPHO1) [Stewart 2003]; placenta (expression of PHOSPHO1) [Stewart 2003]; SAOS-2 cell (osteoblast-like cells, expression of PHOSPHO1) [Stewart 2003]; skin (expression of PHOSPHO1) [Stewart 2003]; spleen (expression of PHOSPHO1) [Stewart 2003]; sympathetic trunk (expression of PHOSPHO1) [Stewart 2003]; osteoblast [Roberts 2008]
Variants in Homo sapiens: D123N (site-directed mutagenesis, the mutant enzyme fragment shows reduced activity compared to the wild-type enzyme fragment) [Roberts 2005]; D203S (site-directed mutagenesis, inactive mutant enzyme fragment) [Roberts 2005]; D32N (site-directed mutagenesis, inactive mutant enzyme fragment) [Roberts 2005]; D43N (site-directed mutagenesis, the mutant enzyme fragment shows reduced activity compared to the wild-type enzyme fragment) [Roberts 2005]; D43N/D123N (site-directed mutagenesis, inactive mutant enzyme fragment) [Roberts 2005]
Subunits in Homo sapiens: x * 32000, recombinant PHOSPHO1, SDS-PAGE, Western blot analysis [Roberts 2004]; x * 29700, sequence calculation [Stewart 2003]; structure motif analysis using the amino acid sequence structural modelling and ligand docking [Roberts 2005]
Molecular weight in Homo sapiens: 32000 Da (x * 32000, recombinant PHOSPHO1, SDS-PAGE, Western blot analysis) [Roberts 2004]; 29700 Da (x * 29700, sequence calculation) [Stewart 2003]
pH optimum in Homo sapiens: 6.7 (around) [Roberts 2004]; 6.7 (assay at) [Roberts 2005]; 9.6 [Roberts 2007]
pH range in Homo sapiens: 6-7.5 (above 70% of maximum activity between pH 6 and 7.2, activity with phosphocholine declines significantly above pH 7.2, activity with phosphoethanolamine declines above pH 7.5) [Roberts 2004]
Temperature optimum in Homo sapiens: 37 °C (assay at) [Roberts 2004, Roberts 2005]
Cloning in Homo sapiens: expression in Escherichia coli TOP10 [Roberts 2004]; expression of His-tagged wild-type and mutant fragment comprising residues M19-C267 in Escherichia coli [Roberts 2005]; into vector pBAD TOPO TA, expressed in Escherichia coli [Roberts 2007]
Purification in Homo sapiens: recombinant PHOSPHO1 [Roberts 2004]; recombinant His-tagged wild-type and mutant fragments M19-C267 from Escherichia coli by nickel affinity chromatography to homogeneity [Roberts 2005]
Application in Homo sapiens: medicine (may have implications for the diagnosis of hypophosphatasia and treatment of bone mineralization abnormalities such as osteomalacia and pathological soft-tissue ossification, a process clinically significant in atheroscleosis and heart failure) [Roberts 2004]; medicine (PHOSPHO1 plays a role in the initiation of matrix mineralization) [Roberts 2007]
Names used in Homo sapiens: 3X11A [Roberts 2004]; PHOSPHO1 is a member of the haloacid dehalogenase superfamily of Mg2+-dependent hydrolases [Roberts 2004]; PHOSPHO1 [Roberts 2004, Roberts 2005, Roberts 2007, Bravo 2014]; PHOSPHO1 is a member of the haloacid dehalogenase superfamily of hydrolases [Houston 2004]; PHOSPHO1 is a member of the haloacid dehalogenase superfamily of magnesium-dependent hydrolases [Stewart 2003]; PHOSPHO1 belongs to the haloacid dehalogenase superfamily [Roberts 2005]; PHOSPHO1-3a (splice variant, a member of the haloacid dehalogenase family) [Roberts 2008]

Protein in Mus musculus: studied in [Roberts 2007]; Phospho1 (Q8R2H9) [Huesa 2011, Yadav 2011, Huesa 2015, Morcos 2018, Pandya 2017, Zweifler 2016]
Natural substrates and products in Mus musculus: phosphocholine + H2O -> choline + phosphate [Yadav 2011]; phosphoethanolamine + H2O -> ethanolamine + phosphate [Yadav 2011]
Substrates and products in Mus musculus: O-phosphoethanolamine + H2O -> ethanolamine + phosphate [Roberts 2007]
Metals and ions in Mus musculus: Mg2+ [Roberts 2007]; Mg2+ (dependent on) [Yadav 2011]
Activators (+) in Mus musculus: PHOSPHO1 expression is not influenced by presence of tissue-nonspecific alkaline phosphatase [Roberts 2007]
Inhibitors (-) in Mus musculus: lansoprazole (inhibits the mineralization of matrix vesicles from tissue-nonspecific alkaline phosphatase deficient Akp2(-/-) osteoblasts by 56.8%) [Roberts 2007]; SCH202676 (inhibits the mineralization of matrix vesicles from tissue-nonspecific alkaline phosphatase deficient Akp2(-/-) osteoblasts by 70.7%) [Roberts 2007]
Function in Mus musculus: malfunction (long bones from Phospho1-/- mice do not fracture during 3-point bending but deform plastically. With dynamic loading nanoindentation the elastic modulus and hardness of Phospho1-/- tibiae are significantly lower than wild-type tibia. Mutant mice show significantly lower mineral:matrix ratios and lower carbonate substitutions in Phospho1-/- tibia, phenotype, overview) [Huesa 2011]; physiological function (PHOSPHO1 is a phosphoethanolamine/phosphocholine phosphatase involved in the generation of inorganic phosphate for bone mineralization) [Huesa 2011]; malfunction (both male and female Phospho1-/- mice are smaller than age-matched heterozygous and wild-type controls and exhibit growth retardation, where bones from 1-month-old male mice are shorter, phenotypes, overview) [Yadav 2011]; physiological function (role of PHOSPHO1 during endochondral ossification, overview) [Yadav 2011]; physiological function (cell line MC3T3-E1 clone 14 cells express high levels of Phospho1 and low levels of tissue-nonspecific alkalinephosphatase TNAP and they mineralize their matrix strongly. Clone 24 cells express high levels of TNAP and low levels of Phospho1 and mineralize their matrix poorly. Lentiviral Phospho1 overexpression in clone 24 cells results in higher Phospho1 and TNAP protein expression and increased levels of matrix mineralization. specific inhibition of Phospho1 individually reduces mineralization levels of Phospho1 overexpressing C24 cells, whereas the simultaneous addition of inhibitors of both Phospho1 and TNAP essentially abolishes matrix mineralization) [Huesa 2015]; physiological function (calli of Phospho1-/- mice display a mild reduction of bone volume and an increase in trabecular number and a decrease in trabecular thickness and separation. There is a marked increase of osteoid volume over bone volume in the Phospho1-/- callus. Phospho1-/- fractured bone is more elastic than the wild-type bone) [Morcos 2018]; physiological function (Phospho1-/- mice lack sharp incisal tips, show a 25% increase in total enamel volume, and a 2fold reduction in silver grain density of von Kossa stained ground sections. Phospho1-/- mouse enamel reveals a loss of the prominent enamel prism picket fence structure, a loss of parallel crystal organization within prisms, and a 1.56fold increase in enamel prism width. Phospho1-/- mice display a significant decrease in phosphate incorporation in the enamel layer when compared to controls) [Pandya 2017]
Function in Mus musculus: physiological function (in Phospho1-/- mice, acellular cementum formation and mineralization are unaffected, whereas cellular cementum deposition increases despite delayed mineralization and cementoid. Phospho1-/- mice feature disturbances in alveolar bone mineralization. Parallel to other skeletal sites, deposition of mineral-regulating protein osteopontin is increased in alveolar bone in Phospho1-/- mice. Genetic ablation of Spp1, the gene encoding osteopontin, does not ameliorate dentoalveolar defects in Phospho1-/- mice) [Zweifler 2016]
Localisation in Mus musculus: cytosol [Roberts 2007]; secretory vesicle (wall of ameloblast secretory vesicles) [Pandya 2017]
Source tissue in Mus musculus: adipose tissue (low expression, 3.38fold higher than in liver) [Roberts 2007]; bone (PHOSPHO1 is restricted to mineralizing regions of bone and growth plate. 120fold higher level of PHOSPHO1 expression in bone compared with liver. Enzyme present within matrix vesicles is in an active state. Present in early hypertrophic chondrocytes of the growth plate, and in osteoblasts of trabecular surfaces and infilling primary osteons of cortical bone) [Roberts 2007]; brain (low expression, 1.96fold higher than in liver) [Roberts 2007]; gut (low expression, 1.2fold higher than in liver) [Roberts 2007]; heart (low expression, 5.67fold higher than in liver) [Roberts 2007]; liver (lowest expression) [Roberts 2007]; bone [Huesa 2011, Yadav 2011]; tibia [Huesa 2011, Yadav 2011]; femur [Yadav 2011]; MC3T3-E1 cell [Huesa 2015]; ameloblast (presence in the enamel layer, ameloblast Tomes' processes, and in the walls of ameloblast secretory vesicles) [Pandya 2017]; enamel organ [Pandya 2017]; mandible [Pandya 2017]; osteoblast (expressed by active alveolar bone osteoblasts and cementoblasts during cellular cementum formation) [Zweifler 2016]
Variants in Mus musculus: generation of phospho1-R74X-null mutant, i.e. Phospho1-/-, mice by N-ethyl-N-nitrosourea mutagenesis [Huesa 2011, Yadav 2011]
Molecular weight in Mus musculus: 29000 Da (PHOSPHO1 splice variant, Western blot analysis) [Roberts 2007]
Application in Mus musculus: medicine (PHOSPHO1 plays a role in the initiation of matrix mineralization) [Roberts 2007]
Names used in Mus musculus: PHOSPHO1 [Roberts 2007, Huesa 2011, Yadav 2011, Pandya 2017]; phosphoethanolamine/phosphocholine phosphatase [Huesa 2011]; the phosphatase PHOSPHO1 is a member of the haloacid dehalogenase, HAD, superfamily of Mg2+-dependent hydrolases [Yadav 2011]; phosphatase PHOSPHO1 [Yadav 2011]

Protein in Gallus gallus: PHOSPHO1 (O73884) (3 weeks old) [Houston 1999]; PHOSPHO1 (O73884) (3 weeks old male and 17 days old embryonic chickens) [Houston 2004]; studied in [Stewart 2006, Roberts 2007]; PHOSPHO1 (O73884) [MacRae 2010]
Natural substrates and products in Gallus gallus: additional information; comment, then products: 3X11A participates in a biochemical pathway that is particularly active in differentiating chondrocytes, it may be involved in the generation of inorganic phosphate during matrix mineralization (not stated) [Houston 1999]; PHOSPHO1 may be involved in the mineralization process, plays a role in bone and cartilage matrix mineralization [Houston 2004]
Substrates and products in Gallus gallus: 3X11A participates in a biochemical pathway that is particularly active in differentiating chondrocytes, it may be involved in the generation of inorganic phosphate during matrix mineralization; products: (not stated) [Houston 1999]; O-phosphoethanolamine + H2O -> ethanolamine + phosphate [Roberts 2007]
Metals and ions in Gallus gallus: Mg2+ [Roberts 2007]
Activators (+) in Gallus gallus: ascorbic acid (increases PHOSPHO1 expression in matrix vesicles after 12 days in culture) [Stewart 2006]
Inhibitors (-) in Gallus gallus: lansoprazole (1 mM decreases calcifying potential in the presence of phosphoethanolamine by 10%) [Roberts 2007]; SCH202676 (1 mM decreases calcifying potential in the presence of phosphoethanolamine by 10%) [Roberts 2007]; lansoprazole [MacRae 2010]
Source tissue in Gallus gallus: chondrocyte from growth plates of proximal tibiotarsi, 3X11A expression at high levels in differentiating growth plate chondrocytes, 3X11A expression is upregulated 5fold during chondrocyte terminal differentiation and its expression is approximately 100fold higher in hypertrophic chondrocytes than in non-chondrogenic tissues [Houston 1999]; expression pattern of 3X11A [Houston 1999]; bone (from 3 weeks old male chickens, from tibia, diaphyseal cortical and trabecular bone, expression pattern, PHOSPHO1 is specifically expressed at sites of mineralization in bone and cartilage) [Houston 2004]; calvarium (from 17 days old embryonic chickens, PHOSPHO1 gene expression) [Houston 2004]; cartilage (from 3 weeks old male chickens, from tibia, growth plate cartilage, expression pattern, PHOSPHO1 is specifically expressed at sites of mineralization in bone and cartilage) [Houston 2004]; not in heart, liver, lung, abdominal fat, kidney, skeletal and heart muscle [Houston 2004]; adult (mineralization by PHOSPHO1 in medullary bone) [Stewart 2006]; bone (high levels in matrix vesicles from growth plate chondrocytes) [Stewart 2006]; embryo (PHOSPHO1 expression occurs prior to E6.5 and is initially restricted to the bone collar within the mid-shaft of the diaphysis of long bones. By E11.5, expression is observed over the entire length of the diaphysis) [Stewart 2006]; bone (matrix vesicles) [Roberts 2007]
Subunits in Gallus gallus: x * 30442, sequence calculation [Houston 1999]; x * 33000, recombinant PHOSPHO1, SDS-PAGE, x * 28600, x * 30400, alternative transcripts for PHOSPHO1 in growth cartilage, Western blot analysis [Houston 2004]
Molecular weight in Gallus gallus: 30442 x * 30442, sequence calculation [Houston 1999]; 28600 Da (x * 33000, recombinant PHOSPHO1, SDS-PAGE, x * 28600, x * 30400, alternative transcripts for PHOSPHO1 in growth cartilage, Western blot analysis) [Houston 2004]; 30400 Da (x * 33000, recombinant PHOSPHO1, SDS-PAGE, x * 28600, x * 30400, alternative transcripts for PHOSPHO1 in growth cartilage, Western blot analysis) [Houston 2004]; 33000 Da (x * 33000, recombinant PHOSPHO1, SDS-PAGE, x * 28600, x * 30400, alternative transcripts for PHOSPHO1 in growth cartilage, Western blot analysis) [Houston 2004]
pI in Gallus gallus: sequence calculation 7.1 [Houston 1999]
Cloning in Gallus gallus: sequencing [Houston 1999]; from growth plate chondrocytes, expression in Escherichia coli TOP10 [Houston 2004]
Purification in Gallus gallus: recombinant PHOSPHO1 [Houston 2004]
Application in Gallus gallus: medicine (role in the early stages of matrix mineralization) [Stewart 2006]; medicine (PHOSPHO1 plays a role in the initiation of matrix mineralization) [Roberts 2007]
Names used in Gallus gallus: PHOSPHO1 is a member of the haloacid dehalogenase superfamily of hydrolases [Houston 2004]; PHOSPHO1 [Stewart 2006, Roberts 2007, MacRae 2010]

Protein in Arabidopsis thaliana: At1g17710 (Q9FZ62) [May 2012]; studied in [Tannert 2018]
Natural substrates and products in Arabidopsis thaliana: phosphocholine + H2O -> choline + phosphate [May 2012]; phosphoethanolamine + H2O -> ethanolamine + phosphate [May 2012]; phosphoethanolamine, but not phosphocholine is the substrate of PECP1 in vivo [Tannert 2018]; O-phosphoethanolamine + H2O -> ethanolamine + phosphate [Tannert 2018]
Substrates and products in Arabidopsis thaliana: no substrates are 4-nitrophenyl phosphate, diphosphate, phospho-L-serine, phospho-L-tyrosine [May 2012]
Metals and ions in Arabidopsis thaliana: Co2+ (divalent metal ions required, highest activity with 1.5 mM Mg2+) [May 2012]; Fe2+ (divalent metal ions required, highest activity with 1.5 mM Mg2+) [May 2012]; Mg2+ (divalent metal ions required, highest activity with 1.5 mM Mg2+) [May 2012]; not activated by Ca2+, Zn2+, or Cu2+ [May 2012]; Ni2+ (divalent metal ions required, highest activity with 1.5 mM Mg2+) [May 2012]
KM in Arabidopsis thaliana: 0.44 mM for phosphocholine (50 mM Hepes/NaOH buffer, pH 7.0, 37°C) [May 2012]; 1.16 mM for Phosphoethanolamine (50 mM Hepes/NaOH buffer, pH 7.0, 37°C) [May 2012]
kcat in Arabidopsis thaliana: 1.04 s-1 for phosphocholine (50 mM Hepes/NaOH buffer, pH 7.0, 37°C) [May 2012]; 13 s-1 for Phosphoethanolamine (50 mM Hepes/NaOH buffer, pH 7.0, 37°C) [May 2012]
kcat/KM in Arabidopsis thaliana: 1.06 mM-1 s-1 for Phosphoethanolamine (50 mM Hepes/NaOH buffer, pH 7.0, 37°C) [May 2012]; 2.34 mM-1 s-1 for phosphocholine (50 mM Hepes/NaOH buffer, pH 7.0, 37°C) [May 2012]
Specific activity in Arabidopsis thaliana: 0.48 µmol/min/mg (substrate phosphocholine, 50 mM Hepes/NaOH buffer, pH 7.0, 37°C) [May 2012]; 3.67 µmol/min/mg (substrate phosphoethanolamine, 50 mM Hepes/NaOH buffer, pH 7.0, 37°C) [May 2012]
Function in Arabidopsis thaliana: physiological function (loss of PECP1 activity exacerbates biochemical and morphological effects of phosphate starvation. Constitutive ectopic expression of PECP1 reduces phosphoethanolamine and phosphocholine levels) [Tannert 2018]
Expression in Arabidopsis thaliana: up-regulated (PECP1 expression is tightly regulated by phosphate supply. The transcript level increases strongly after onset of phosphate deprivation) [Tannert 2018]
Localisation in Arabidopsis thaliana: cytosol [May 2012, Tannert 2018]
Source tissue in Arabidopsis thaliana: root (by far strongest activity in roots of phosphate-starved plants) [Tannert 2018]
Subunits in Arabidopsis thaliana: dimer (2 * 32000, monomer-dimer equilibrium, both the monomer and the dimer are active) [May 2012]; monomer (1 * 32000, monomer-dimer equilibrium, both the monomer and the dimer are active) [May 2012]
Molecular weight in Arabidopsis thaliana: 31570 Da (calculated from amino acid sequence) [May 2012]; 32000 Da (gel filtration, SDS-PAGE) [May 2012]; 64000 Da (native gel elelctrophoresis, gel filtration) [May 2012]
pH optimum in Arabidopsis thaliana: 6.2-7.8 [May 2012]
pI in Arabidopsis thaliana: 5 (theoretical value) [May 2012]
Storage in Arabidopsis thaliana: -80°C [May 2012]
Cloning in Arabidopsis thaliana: expressed in Escherichia coli BL21 [May 2012]
Purification in Arabidopsis thaliana: Ni2+-Sepharose activated column [May 2012]
Names used in Arabidopsis thaliana: AtPECP1 [May 2012]

Protein in Mus musculus C57BL/6: Phospho1 (Q8R2H9) [Yadav 2011]
Natural substrates and products in Mus musculus C57BL/6: phosphocholine + H2O -> choline + phosphate [Yadav 2011]; phosphoethanolamine + H2O -> ethanolamine + phosphate [Yadav 2011]

References:
[Roberts 2004] Roberts, S.J.; Stewart, A.J.; Sadler, P.J.; Farquharson, C. Human PHOSPHO1 exhibits high specific phosphoethanolamine and phosphocholine phosphatase activities (2004), Biochem. J., 382, 59-65.
[Houston 1999] Houston, B.; Seawright, E.; Jefferies, D.; Hoogland, E.; Lester, D.; Whitehead, C.; Farquharson, C. Identification and cloning of a novel phosphatase expressed at high levels in differentiating growth plate chondrocytes (1999), Biochim. Biophys. Acta, 1448, 500-506.
[Houston 2004] Houston, B.; Stewart, A.J.; Farquharson, C. PHOSPHO1-a novel phosphatase specifically expressed at sites of mineralisation in bone and cartilage (2004), Bone, 34, 629-637.
[Stewart 2003] Stewart, A.J.; Schmid, R.; Blindauer, C.A.; Paisey, S.J.; Farquharson, C. Comparative modelling of human PHOSPHO1 reveals a new group of phosphatases within the haloacid dehalogenase superfamily (2003), Protein Eng., 16, 889-895.
[Roberts 2005] Roberts, S.J.; Stewart, A.J.; Schmid, R.; Blindauer, C.A.; Bond, S.R.; Sadler, P.J.; Farquharson, C. Probing the substrate specificities of human PHOSPHO1 and PHOSPHO2 (2005), Biochim. Biophys. Acta, 1752, 73-82.
[Stewart 2006] Stewart, A.J.; Roberts, S.J.; Seawright, E.; Davey, M.G.; Fleming, R.H.; Farquharson, C. The presence of PHOSPHO1 in matrix vesicles and its developmental expression prior to skeletal mineralization (2006), Bone, 39, 1000-1007.
[Roberts 2007] Roberts, S.; Narisawa, S.; Harmey, D.; Millan, J.L.; Farquharson, C. Functional involvement of PHOSPHO1 in matrix vesicle-mediated skeletal mineralization (2007), J. Bone Miner. Res., 22, 617-627.
[Roberts 2008] Roberts, S.J.; Owen, H.C.; Farquharson, C. Identification of a novel splice variant of the haloacid dehalogenase: PHOSPHO1 (2008), Biochem. Biophys. Res. Commun., 371, 872-876.
[MacRae 2010] MacRae, V.E.; Davey, M.G.; McTeir, L.; Narisawa, S.; Yadav, M.C.; Millan, J.L.; Farquharson, C. Inhibition of PHOSPHO1 activity results in impaired skeletal mineralization during limb development of the chick (2010), Bone, 46, 1146-1155.
[May 2012] May, A.; Spinka, M.; Koeck, M. Arabidopsis thaliana PECP1 - Enzymatic characterization and structural organization of the first plant phosphoethanolamine/phosphocholine phosphatase (2012), Biochim. Biophys. Acta, 1824, 319-325.
[Huesa 2011] Huesa, C.; Yadav, M.; Finnilae, M.; Goodyear, S.; Robins, S.; Tanner, K.; Aspden, R.; Millan, J.; Farquharson, C. PHOSPHO1 is essential for mechanically competent mineralization and the avoidance of spontaneous fractures (2011), Bone, 48, 1066-1074.
[Yadav 2011] Yadav, M.; SimÃao, A.; Narisawa, S.; Huesa, C.; McKee, M.; Farquharson, C.; Millan, J. Loss of skeletal mineralization by the simultaneous ablation of PHOSPHO1 and alkaline phosphatase function: A unified model of the mechanisms of initiation of skeletal calcification (2011), J. Bone Miner. Res., 26, 286-297.
[Bravo 2014] Bravo, Y.; Teriete, P.; Dhanya, R.P.; Dahl, R.; Lee, P.S.; Kiffer-Moreira, T.; Ganji, S.R.; Sergienko, E.; Smith, L.H.; Farquharson, C.; Millan, J.L.; Cosford, N.D. Design, synthesis and evaluation of benzoisothiazolones as selective inhibitors of PHOSPHO1 (2014), Bioorg. Med. Chem. Lett., 24, 4308-4311.
[Huesa 2015] Huesa, C.; Houston, D.; Kiffer-Moreira, T.; Yadav, M.M.; Millan, J.L.; Farquharson, C. The functional co-operativity of tissue-nonspecific alkaline phosphatase (TNAP) and PHOSPHO1 during initiation of skeletal mineralization (2015), Biochem. Biophys. Rep., 4, 196-201 .
[Morcos 2018] Morcos, M.W.; Al-Jallad, H.; Li, J.; Farquharson, C.; Millan, J.L.; Hamdy, R.C.; Murshed, M. PHOSPHO1 is essential for normal bone fracture healing an animal study (2018), Bone Joint Res., 7, 397-405 .
[Pandya 2017] Pandya, M.; Rosene, L.; Farquharson, C.; Millan, J.; Diekwisch, T. Intravesicular phosphatase PHOSPHO1 function in enamel mineralization and prism formation (2017), Front. Physiol., 8, 805 .
[Zweifler 2016] Zweifler, L.E.; Ao, M.; Yadav, M.; Kuss, P.; Narisawa, S.; Kolli, T.N.; Wimer, H.F.; Farquharson, C.; Somerman, M.J.; Millan, J.L.; Foster, B.L. Role of PHOSPHO1 in periodontal development and function (2016), J. Dent. Res., 95, 742-751 .
[Tannert 2018] Tannert, M.; May, A.; Ditfe, D.; Berger, S.; Balcke, G.U.; Tissier, A.; Koeck, M. Pi starvation-dependent regulation of ethanolamine metabolism by phosphoethanolamine phosphatase PECP1 in Arabidopsis roots (2018), J. Exp. Bot., 69, 467-481 .